Acrolein
Mus musculus, Comparative Toxicogenomics Database, MeSH D000171

Acrolein results in increased expression of mRNA:
- Adgre5, Bad, Bpifc, Cd14, Cd28, Cd44, Cd55b, Cxcl1, Cxcl2, Egr1, Fgl2, Flt3l, Gstp1, Hmgb1, Icos, Ier5, Ifngr1, Ifngr2, Ifnlr1, Il12rb1, Il3, Il4ra, Irf1, Itgb2, Itgb3, Kit, Klra2, Lyz1, Mpeg1, Ptprc, S100a4, Serpine1, Tnfsf11 (PMID 18515264)
- Ccl2, Ccl5, Cxcl10, Ifng, Il12b (PMID 17950725)
- Gclm, Gsta1, Nqo1, Ugt1a6a (PMID 12763045)
- Mmp9, Muc5ac (PMID 18006877)
- Aldh1a1 (PMID 21256123)
- Alox5 (PMID 20153347)
- Mmp14 (PMID 19661247)

Acrolein results in increased expression of protein:
- Akr1b1, Cat, Gstp1, Hmox1, Nfe2l2, Ptgs2, Sod2, Sod3 (PMID 28482051)
- Cldn17, Cldn4, Cldn5, Il5, Keap1, Vegfa (PMID 30608172)
- Acsl4, Atf4, Ddit3, Hspa5 (PMID 34813903)
- Bax, Casp8, Fasl, Trpv1 (PMID 24376112)
- Ager, App, Bace1 (PMID 23296102)
- Alox5 (PMID 20153347)
- Casp3 (PMID 21256123)
- Mmp9 (PMID 18006877)
- Pf4 (PMID 20678513)

Acrolein results in decreased expression of mRNA:
- Casp2, Ctnnbip1, Cxcl16, Faim2, Fgf10, Ikbke, Klra9, Lpar1, Mmp1a (PMID 18515264)
- B2m, Herpud1, Hsp90b1, Hspa5 (PMID 28482051)
- Timp3 (PMID 18006877)

Acrolein results in increased phosphorylation of protein:
- Egfr, Mapk1, Mapk3 (PMID 20153347)
- Eif2a (PMID 18206657)
- Eif2ak3 (PMID 19041636)
- Eif2s1 (PMID 34813903)
- Mapt (PMID 12605413)

Acrolein affects the metabolism of protein:
- Actc1, Atp5f1a, Atp5f1b, Ckmt2, Des, Myl3 (PMID 17921335)

Acrolein results in decreased expression of protein:
- Gpx4, Pparg (PMID 34813903)
- Adam10 (PMID 23296102)
- Bcl2 (PMID 24376112)
- Nos2 (PMID 20940037)

Acrolein results in increased activity of protein:
- Casp3, Mmp2, Mmp9 (PMID 17950725)
- Alox5 (PMID 20153347)
- Trpa1 (PMID 18568077)

Acrolein results in decreased activity of protein:
- Casp3, Casp8, Casp9 (PMID 11803030)

Acrolein affects the expression of mRNA:
- Il18r1, Klrc1 (PMID 18515264)

Acrolein results in increased cleavage of protein:
- Casp3 (PMID 21256123)

Acrolein affects the localization of protein:
- Nfe2l2 (PMID 12763045)

Interactions in context:
- 7-methyl-5-(1-((3-(trifluoromethyl)phenyl)acetyl)-2,3-dihydro-1H-indol-5-yl)-7H-pyrrolo(2,3-d)pyrimidin-4-amine inhibits the reaction [Acrolein results in increased expression of ACSL4 protein] (PMID 34813903)
- ferrostatin-1 inhibits the reaction [Acrolein results in increased expression of ACSL4 protein] (PMID 34813903)
- Resveratrol inhibits the reaction [Acrolein results in increased expression of ACSL4 protein] (PMID 34813903)
- Rosiglitazone inhibits the reaction [Acrolein results in increased expression of ACSL4 protein] (PMID 34813903)
- Acrolein inhibits the reaction [INS protein results in increased phosphorylation of AKT1 protein] (PMID 24812010)
- Acrolein binds to and results in increased oxidation of ALB protein (PMID 32530271)
- ALDH1A1 protein inhibits the reaction [Acrolein results in increased cleavage of CASP3 protein] (PMID 21256123)
- ALDH1A1 protein results in decreased susceptibility to Acrolein (PMID 21256123)
- ALDH1A1 protein results in increased metabolism of Acrolein (PMID 21256123)
- ALDH3A1 protein results in increased metabolism of Acrolein (PMID 21256123)
- 2-(2-amino-3-methoxyphenyl)-4H-1-benzopyran-4-one inhibits the reaction [Acrolein results in increased expression of ALOX5 protein] (PMID 20153347)
- RTKI cpd inhibits the reaction [Acrolein results in increased expression of ALOX5 protein] (PMID 20153347)
- 7-methyl-5-(1-((3-(trifluoromethyl)phenyl)acetyl)-2,3-dihydro-1H-indol-5-yl)-7H-pyrrolo(2,3-d)pyrimidin-4-amine inhibits the reaction [Acrolein results in increased expression of ATF4 protein] (PMID 34813903)
- Resveratrol inhibits the reaction [Acrolein results in increased expression of ATF4 protein] (PMID 34813903)
- capsazepine inhibits the reaction [Acrolein results in increased expression of BAX protein] (PMID 24376112)
- Glutathione inhibits the reaction [Acrolein results in increased expression of BAX protein] (PMID 24376112)
- capsazepine inhibits the reaction [Acrolein results in decreased expression of BCL2 protein] (PMID 24376112)
- Glutathione inhibits the reaction [Acrolein results in decreased expression of BCL2 protein] (PMID 24376112)
- capsazepine inhibits the reaction [Acrolein results in increased cleavage of CASP3 protein] (PMID 24376112)
- CD8A protein promotes the reaction [Acrolein results in increased activity of CASP3 protein] (PMID 17950725)
- Glutathione inhibits the reaction [Acrolein results in increased cleavage of CASP3 protein] (PMID 24376112)
- capsazepine inhibits the reaction [Acrolein results in increased expression of CASP8 protein] (PMID 24376112)
- Glutathione inhibits the reaction [Acrolein results in increased expression of CASP8 protein] (PMID 24376112)
- CD8A protein promotes the reaction [Acrolein results in increased expression of CCL2 mRNA] (PMID 17950725)
- CD8A protein promotes the reaction [Acrolein results in increased expression of CCL5 mRNA] (PMID 17950725)
- CD8A gene mutant form inhibits the reaction [Acrolein results in increased activity of MMP2 protein] (PMID 17950725)
- CD8A gene mutant form inhibits the reaction [Acrolein results in increased activity of MMP9 protein] (PMID 17950725)
- CD8A gene mutant form inhibits the reaction [Acrolein results in increased expression of CXCL10 mRNA] (PMID 17950725)
- CD8A gene mutant form inhibits the reaction [Acrolein results in increased expression of IFNG mRNA] (PMID 17950725)
- CD8A gene mutant form inhibits the reaction [Acrolein results in increased expression of IL12B mRNA] (PMID 17950725)
- [Ovalbumin co-treated with Acrolein] results in increased expression of CLDN17 protein (PMID 30608172)
- [Ovalbumin co-treated with Acrolein] results in increased expression of CLDN4 protein (PMID 30608172)
- [Ovalbumin co-treated with Acrolein] results in increased expression of CLDN5 protein (PMID 30608172)
- CP protein inhibits the reaction [Rotenone results in increased abundance of Acrolein] (PMID 18804145)
- Acrolein promotes the reaction [DDIT3 protein binds to PPARG promoter] (PMID 34813903)
- [Acrolein promotes the reaction [DDIT3 protein binds to PPARG promoter]] which results in decreased expression of PPARG protein (PMID 34813903)
- Resveratrol inhibits the reaction [Acrolein results in increased expression of DDIT3 protein] (PMID 34813903)
- 7-methyl-5-(1-((3-(trifluoromethyl)phenyl)acetyl)-2,3-dihydro-1H-indol-5-yl)-7H-pyrrolo(2,3-d)pyrimidin-4-amine inhibits the reaction [Acrolein results in increased phosphorylation of EIF2AK3 protein] (PMID 34813903)
- Resveratrol inhibits the reaction [Acrolein results in increased phosphorylation of EIF2AK3 protein] (PMID 34813903)
- 7-methyl-5-(1-((3-(trifluoromethyl)phenyl)acetyl)-2,3-dihydro-1H-indol-5-yl)-7H-pyrrolo(2,3-d)pyrimidin-4-amine inhibits the reaction [Acrolein results in increased phosphorylation of EIF2S1 protein] (PMID 34813903)
- Resveratrol inhibits the reaction [Acrolein results in increased phosphorylation of EIF2S1 protein] (PMID 34813903)
- capsazepine inhibits the reaction [Acrolein results in increased expression of FASL protein] (PMID 24376112)
- Glutathione inhibits the reaction [Acrolein results in increased expression of FASL protein] (PMID 24376112)
- 7-methyl-5-(1-((3-(trifluoromethyl)phenyl)acetyl)-2,3-dihydro-1H-indol-5-yl)-7H-pyrrolo(2,3-d)pyrimidin-4-amine inhibits the reaction [Acrolein results in decreased expression of GPX4 protein] (PMID 34813903)
- ferrostatin-1 inhibits the reaction [Acrolein results in decreased expression of GPX4 protein] (PMID 34813903)
- Resveratrol inhibits the reaction [Acrolein results in decreased expression of GPX4 protein] (PMID 34813903)
- Rosiglitazone inhibits the reaction [Acrolein results in decreased expression of GPX4 protein] (PMID 34813903)
- GSTA4 protein results in decreased susceptibility to Acrolein (PMID 15064094)
- GSTP1 protein results in increased metabolism of Acrolein (PMID 19696094)
- GSTP2 protein results in increased metabolism of Acrolein (PMID 19696094)
- 7-methyl-5-(1-((3-(trifluoromethyl)phenyl)acetyl)-2,3-dihydro-1H-indol-5-yl)-7H-pyrrolo(2,3-d)pyrimidin-4-amine inhibits the reaction [Acrolein results in increased expression of HSPA5 protein] (PMID 34813903)
- Resveratrol inhibits the reaction [Acrolein results in increased expression of HSPA5 protein] (PMID 34813903)
- [Ovalbumin co-treated with Acrolein] results in increased expression of IL5 protein (PMID 30608172)
- 7-methyl-5-(1-((3-(trifluoromethyl)phenyl)acetyl)-2,3-dihydro-1H-indol-5-yl)-7H-pyrrolo(2,3-d)pyrimidin-4-amine inhibits the reaction [Acrolein inhibits the reaction [Glucose results in increased secretion of INS1 protein]] (PMID 34813903)
- Acrolein inhibits the reaction [Glucose results in increased secretion of INS1 protein] (PMID 34813903)
- ferrostatin-1 inhibits the reaction [Acrolein inhibits the reaction [Glucose results in increased secretion of INS1 protein]] (PMID 34813903)
- Resveratrol inhibits the reaction [Acrolein inhibits the reaction [Glucose results in increased secretion of INS1 protein]] (PMID 34813903)
- Rosiglitazone inhibits the reaction [Acrolein inhibits the reaction [Glucose results in increased secretion of INS1 protein]] (PMID 34813903)
- [Ovalbumin co-treated with Acrolein] results in increased expression of KEAP1 protein (PMID 30608172)
- [Acrolein results in increased abundance of Cholesterol, VLDL] which results in decreased expression of and results in decreased activity of LIPC protein (PMID 20034506)
- RTKI cpd inhibits the reaction [Acrolein results in increased phosphorylation of MAPK1 protein] (PMID 20153347)
- RTKI cpd inhibits the reaction [Acrolein results in increased phosphorylation of MAPK3 protein] (PMID 20153347)
- Acrolein promotes the reaction [MAPT protein binds to MAPT protein] (PMID 17082178)
- Acrolein results in increased expression of and results in increased activity of MMP14 protein (PMID 19661247)
- Erlotinib Hydrochloride inhibits the reaction [Acrolein results in increased expression of MMP14 mRNA] (PMID 19661247)
- Acrolein results in increased expression of and results in increased activity of MMP9 protein (PMID 20153347)
- MMP9 gene mutant form inhibits the reaction [Acrolein results in increased expression of MUC5AC mRNA] (PMID 18006877)
- Erlotinib Hydrochloride inhibits the reaction [Acrolein results in increased expression of MUC5AC mRNA] (PMID 18006877, 19661247)
- 1,2-dithiol-3-thione promotes the reaction [NFE2L2 results in decreased susceptibility to Acrolein] (PMID 18367636)
- Buthionine Sulfoximine affects the reaction [[NFE2L2 affects the susceptibility to sulforaphane] which affects the susceptibility to Acrolein] (PMID 19303893)
- Buthionine Sulfoximine inhibits the reaction [NFE2L2 protein promotes the reaction [sulforaphane results in decreased susceptibility to Acrolein]] (PMID 20932822)
- [NFE2L2 affects the susceptibility to sulforaphane] which affects the susceptibility to Acrolein (PMID 19303893)
- NFE2L2 gene mutant form results in increased susceptibility to Acrolein (PMID 27633142)
- NFE2L2 protein affects the reaction [[cafestol co-treated with kahweol] results in decreased susceptibility to Acrolein] (PMID 18028974)
- NFE2L2 protein promotes the reaction [sulforaphane results in decreased susceptibility to Acrolein] (PMID 20932822)
- NFE2L2 results in decreased susceptibility to Acrolein (PMID 18367636)
- [Ovalbumin co-treated with Acrolein] results in increased expression of NFE2L2 protein (PMID 30608172)
- OGG1 protein affects the susceptibility to Acrolein (PMID 17003489)
- Resveratrol inhibits the reaction [Acrolein results in decreased expression of PPARG protein] (PMID 34813903)
- Rosiglitazone inhibits the reaction [Acrolein results in decreased expression of PPARG protein] (PMID 34813903)
- 7-methyl-5-(1-((3-(trifluoromethyl)phenyl)acetyl)-2,3-dihydro-1H-indol-5-yl)-7H-pyrrolo(2,3-d)pyrimidin-4-amine inhibits the reaction [Acrolein results in increased expression of PTGS2 protein] (PMID 34813903)
- ferrostatin-1 inhibits the reaction [Acrolein results in increased expression of PTGS2 protein] (PMID 34813903)
- Resveratrol inhibits the reaction [Acrolein results in increased expression of PTGS2 protein] (PMID 34813903)
- Rosiglitazone inhibits the reaction [Acrolein results in increased expression of PTGS2 protein] (PMID 34813903)
- TRPA1 gene mutant form affects the susceptibility to Acrolein (PMID 30351402)
- TRPA1 gene mutant form affects the susceptibility to [Particulate Matter co-treated with Acrolein] (PMID 30351402)
- TRPA1 gene mutant form results in decreased susceptibility to Acrolein (PMID 29627347)
- TRPA1 gene mutant form results in increased susceptibility to Acrolein (PMID 27592100)
- TRPA1 protein affects the susceptibility to Acrolein (PMID 27746315)
- [Ovalbumin co-treated with Acrolein] results in increased expression of VEGFA protein (PMID 30608172)

Effects on cell and tissue processes:
- 7-methyl-5-(1-((3-(trifluoromethyl)phenyl)acetyl)-2,3-dihydro-1H-indol-5-yl)-7H-pyrrolo(2,3-d)pyrimidin-4-amine inhibits the reaction [[Acrolein affects arachidonic acid metabolic process] which results in increased abundance of 12-Hydroxy-5,8,10,14-eicosatetraenoic Acid], in Insulin-Secreting Cells, Cell Line (PMID 34813903)
- 7-methyl-5-(1-((3-(trifluoromethyl)phenyl)acetyl)-2,3-dihydro-1H-indol-5-yl)-7H-pyrrolo(2,3-d)pyrimidin-4-amine inhibits the reaction [[Acrolein affects arachidonic acid metabolic process] which results in increased abundance of 5-hydroxy-6,8,11,14-eicosatetraenoic acid], in Insulin-Secreting Cells, Cell Line (PMID 34813903)
- Acrolein affects arachidonic acid metabolic process, in Insulin-Secreting Cells, Cell Line (PMID 34813903)
- [Acrolein affects arachidonic acid metabolic process] which results in increased abundance of 12-Hydroxy-5,8,10,14-eicosatetraenoic Acid, in Insulin-Secreting Cells, Cell Line (PMID 34813903)
- [Acrolein affects arachidonic acid metabolic process] which results in increased abundance of 5-hydroxy-6,8,11,14-eicosatetraenoic acid, in Insulin-Secreting Cells, Cell Line (PMID 34813903)
- ferrostatin-1 inhibits the reaction [[Acrolein affects arachidonic acid metabolic process] which results in increased abundance of 12-Hydroxy-5,8,10,14-eicosatetraenoic Acid], in Insulin-Secreting Cells, Cell Line (PMID 34813903)
- ferrostatin-1 inhibits the reaction [[Acrolein affects arachidonic acid metabolic process] which results in increased abundance of 5-hydroxy-6,8,11,14-eicosatetraenoic acid], in Insulin-Secreting Cells, Cell Line (PMID 34813903)
- Resveratrol inhibits the reaction [[Acrolein affects arachidonic acid metabolic process] which results in increased abundance of 12-Hydroxy-5,8,10,14-eicosatetraenoic Acid], in Insulin-Secreting Cells, Cell Line (PMID 34813903)
- Resveratrol inhibits the reaction [[Acrolein affects arachidonic acid metabolic process] which results in increased abundance of 5-hydroxy-6,8,11,14-eicosatetraenoic acid], in Insulin-Secreting Cells, Cell Line (PMID 34813903)
- Rosiglitazone inhibits the reaction [[Acrolein affects arachidonic acid metabolic process] which results in increased abundance of 12-Hydroxy-5,8,10,14-eicosatetraenoic Acid], in Insulin-Secreting Cells, Cell Line (PMID 34813903)
- Rosiglitazone inhibits the reaction [[Acrolein affects arachidonic acid metabolic process] which results in increased abundance of 5-hydroxy-6,8,11,14-eicosatetraenoic acid], in Insulin-Secreting Cells, Cell Line (PMID 34813903)
- Acrolein results in increased cell death, in Islets of Langerhans, Endothelial Cells, Cell Line (PMID 15064094)
- Acrolein results in increased cell death, in Myocytes, Cardiac, Cells, Cultured (PMID 24376112)
- GSTA4 protein inhibits the reaction [Acrolein results in increased cell death], in Islets of Langerhans, Endothelial Cells, Cell Line (PMID 15064094)
- Acrolein results in decreased cellular metabolic process, in Insulin-Secreting Cells, Cell Line (PMID 34813903)
- ferrostatin-1 inhibits the reaction [Acrolein results in decreased cellular metabolic process], in Insulin-Secreting Cells, Cell Line (PMID 34813903)
- Acrolein results in increased detection of oxidative stress, in Myocytes, Cardiac, Cells, Cultured (PMID 24376112)
- [Cyclophosphamide results in increased detection of oxidative stress] which results in increased abundance of Acrolein, in Urinary Bladder (PMID 37690746)
- Acrolein results in increased ferroptosis, in Insulin-Secreting Cells, Cell Line (PMID 34813903)
- [Acrolein results in increased ferroptosis] inhibits the reaction [Glucose results in increased secretion of INS1 protein], in Insulin-Secreting Cells, Cell Line (PMID 34813903)
- [Acrolein results in increased ferroptosis] which results in decreased abundance of Glutathione, in Insulin-Secreting Cells, Cell Line (PMID 34813903)
- [Acrolein results in increased ferroptosis] which results in decreased expression of GPX4 protein, in Insulin-Secreting Cells, Cell Line (PMID 34813903)
- [Acrolein results in increased ferroptosis] which results in increased abundance of 12-Hydroxy-5,8,10,14-eicosatetraenoic Acid, in Insulin-Secreting Cells, Cell Line (PMID 34813903)
- [Acrolein results in increased ferroptosis] which results in increased abundance of 5-hydroxy-6,8,11,14-eicosatetraenoic acid, in Insulin-Secreting Cells, Cell Line (PMID 34813903)
- [Acrolein results in increased ferroptosis] which results in increased abundance of Lipid Peroxides, in Insulin-Secreting Cells, Cell Line (PMID 34813903)
- [Acrolein results in increased ferroptosis] which results in increased abundance of Malondialdehyde, in Insulin-Secreting Cells, Cell Line (PMID 34813903)
- [Acrolein results in increased ferroptosis] which results in increased expression of ACSL4 protein, in Insulin-Secreting Cells, Cell Line (PMID 34813903)
- [Acrolein results in increased ferroptosis] which results in increased expression of PTGS2 protein, in Insulin-Secreting Cells, Cell Line (PMID 34813903)
- ferrostatin-1 inhibits the reaction [Acrolein results in increased ferroptosis], in Insulin-Secreting Cells, Cell Line (PMID 34813903)
- Resveratrol inhibits the reaction [Acrolein results in increased ferroptosis], in Insulin-Secreting Cells, Cell Line (PMID 34813903)
- 7-methyl-5-(1-((3-(trifluoromethyl)phenyl)acetyl)-2,3-dihydro-1H-indol-5-yl)-7H-pyrrolo(2,3-d)pyrimidin-4-amine inhibits the reaction [[Acrolein affects glutathione metabolic process] which results in decreased abundance of Glutathione], in Insulin-Secreting Cells, Cell Line (PMID 34813903)
- Acrolein affects glutathione metabolic process, in Insulin-Secreting Cells, Cell Line (PMID 34813903)
- [Acrolein affects glutathione metabolic process] which results in decreased abundance of Glutathione, in Insulin-Secreting Cells, Cell Line (PMID 34813903)
- ferrostatin-1 inhibits the reaction [[Acrolein affects glutathione metabolic process] which results in decreased abundance of Glutathione], in Insulin-Secreting Cells, Cell Line (PMID 34813903)
- Resveratrol inhibits the reaction [[Acrolein affects glutathione metabolic process] which results in decreased abundance of Glutathione], in Insulin-Secreting Cells, Cell Line (PMID 34813903)
- Rosiglitazone inhibits the reaction [[Acrolein affects glutathione metabolic process] which results in decreased abundance of Glutathione], in Insulin-Secreting Cells, Cell Line (PMID 34813903)
- Acrolein affects leukocyte homeostasis, in Blood, Leukocytes (PMID 28482051)
- 7-methyl-5-(1-((3-(trifluoromethyl)phenyl)acetyl)-2,3-dihydro-1H-indol-5-yl)-7H-pyrrolo(2,3-d)pyrimidin-4-amine inhibits the reaction [[Acrolein affects lipid catabolic process] which results in increased abundance of Malondialdehyde], in Insulin-Secreting Cells, Cell Line (PMID 34813903)
- Acrolein affects lipid catabolic process, in Insulin-Secreting Cells, Cell Line (PMID 34813903)
- [Acrolein affects lipid catabolic process] which results in increased abundance of Malondialdehyde, in Insulin-Secreting Cells, Cell Line (PMID 34813903)
- ferrostatin-1 inhibits the reaction [[Acrolein affects lipid catabolic process] which results in increased abundance of Malondialdehyde], in Insulin-Secreting Cells, Cell Line (PMID 34813903)
- Resveratrol inhibits the reaction [[Acrolein affects lipid catabolic process] which results in increased abundance of Malondialdehyde], in Insulin-Secreting Cells, Cell Line (PMID 34813903)
- Rosiglitazone inhibits the reaction [[Acrolein affects lipid catabolic process] which results in increased abundance of Malondialdehyde], in Insulin-Secreting Cells, Cell Line (PMID 34813903)
- [Cyclophosphamide results in increased lipid oxidation] which results in increased abundance of Acrolein, in Urinary Bladder (PMID 37690746)
- Dexrazoxane inhibits the reaction [[Cyclophosphamide results in increased lipid oxidation] which results in increased abundance of Acrolein], in Urinary Bladder (PMID 37690746)
- Acrolein results in decreased mitochondrion organization, in Insulin-Secreting Cells, Cell Line, Mitochondria (PMID 34813903)
- ferrostatin-1 inhibits the reaction [Acrolein results in decreased mitochondrion organization], in Insulin-Secreting Cells, Cell Line, Mitochondria (PMID 34813903)
- Resveratrol inhibits the reaction [Acrolein results in decreased mitochondrion organization], in Insulin-Secreting Cells, Cell Line, Mitochondria (PMID 34813903)
- Acrolein results in increased negative regulation of cell population proliferation, in Neural Stem Cells (PMID 26719373)
- Acrolein inhibits the reaction [15-Hydroxy-11 alpha,9 alpha-(epoxymethano)prosta-5,13-dienoic Acid results in increased positive regulation of artery smooth muscle contraction], in Aorta (PMID 34271065)
- Acrolein inhibits the reaction [15-Hydroxy-11 alpha,9 alpha-(epoxymethano)prosta-5,13-dienoic Acid results in increased positive regulation of artery smooth muscle contraction], in Mesenteric Artery, Superior (PMID 34271065)
- Acrolein inhibits the reaction [Phenylephrine results in increased positive regulation of artery smooth muscle contraction], in Aorta (PMID 34271065)
- Acrolein inhibits the reaction [Phenylephrine results in increased positive regulation of artery smooth muscle contraction], in Mesenteric Artery, Superior (PMID 34271065)
- Acrolein inhibits the reaction [Potassium results in increased positive regulation of artery smooth muscle contraction], in Aorta (PMID 34271065)
- Acrolein inhibits the reaction [Potassium results in increased positive regulation of artery smooth muscle contraction], in Mesenteric Artery, Superior (PMID 34271065)
- Acrolein results in increased positive regulation of cell death, in Bone Marrow Cells (PMID 27633142)
- Acrolein results in increased positive regulation of cell death, in Leukocytes, Mononuclear (PMID 27633142)
- Acrolein results in increased positive regulation of cell death, in Granulocytes (PMID 27633142)
- NFE2L2 gene mutant form promotes the reaction [Acrolein results in increased positive regulation of cell death], in Bone Marrow Cells (PMID 27633142)
- NFE2L2 gene mutant form promotes the reaction [Acrolein results in increased positive regulation of cell death], in Leukocytes, Mononuclear (PMID 27633142)
- NFE2L2 gene mutant form promotes the reaction [Acrolein results in increased positive regulation of cell death], in Granulocytes (PMID 27633142)
- Acrolein results in increased positive regulation of eosinophil extravasation, in Lung (PMID 30608172)
- [Ovalbumin co-treated with Acrolein] results in increased positive regulation of eosinophil extravasation, in Lung (PMID 30608172)
- Acrolein results in increased positive regulation of macrophage chemotaxis, in Lung (PMID 30608172)
- [Ovalbumin co-treated with Acrolein] results in increased positive regulation of macrophage chemotaxis, in Lung (PMID 30608172)
- Acrolein results in increased positive regulation of neutrophil extravasation, in Lung (PMID 30608172)
- [Ovalbumin co-treated with Acrolein] results in increased positive regulation of neutrophil extravasation, in Lung (PMID 30608172)
- Acrolein results in increased positive regulation of response to drug, in Lung (PMID 30608172)
- [Acrolein results in increased positive regulation of response to drug] which results in increased susceptibility to Methacholine Chloride, in Lung (PMID 30608172)
- [Ovalbumin co-treated with Acrolein] results in increased positive regulation of response to drug, in Lung (PMID 30608172)
- [[Ovalbumin co-treated with Acrolein] results in increased positive regulation of response to drug] which results in increased susceptibility to Methacholine Chloride, in Lung (PMID 30608172)
- Acrolein results in increased protein oxidation, in Lung (PMID 30608172, 32530271)
- [Ovalbumin co-treated with Acrolein] results in increased protein oxidation, in Lung (PMID 30608172)
- 7-methyl-5-(1-((3-(trifluoromethyl)phenyl)acetyl)-2,3-dihydro-1H-indol-5-yl)-7H-pyrrolo(2,3-d)pyrimidin-4-amine inhibits the reaction [[Acrolein affects reactive oxygen species metabolic process] which results in increased abundance of Reactive Oxygen Species], in Insulin-Secreting Cells, Cell Line (PMID 34813903)
- Acrolein affects reactive oxygen species metabolic process, in Insulin-Secreting Cells, Cell Line (PMID 34813903)
- [Acrolein affects reactive oxygen species metabolic process] which results in increased abundance of Reactive Oxygen Species, in Insulin-Secreting Cells, Cell Line (PMID 34813903)
- ferrostatin-1 inhibits the reaction [[Acrolein affects reactive oxygen species metabolic process] which results in increased abundance of Reactive Oxygen Species], in Insulin-Secreting Cells, Cell Line (PMID 34813903)
- Resveratrol inhibits the reaction [[Acrolein affects reactive oxygen species metabolic process] which results in increased abundance of Reactive Oxygen Species], in Insulin-Secreting Cells, Cell Line (PMID 34813903)
- Rosiglitazone inhibits the reaction [[Acrolein affects reactive oxygen species metabolic process] which results in increased abundance of Reactive Oxygen Species], in Insulin-Secreting Cells, Cell Line (PMID 34813903)
- Acrolein affects regulation of endothelial cell development, in Blood, Endothelial Cells (PMID 28482051)
- Acrolein affects regulation of heart contraction, in Heart (PMID 27746315)
- Acrolein results in decreased regulation of heart rate, in Heart (PMID 29627347)
- Atenolol inhibits the reaction [Acrolein results in decreased regulation of heart rate], in Heart (PMID 29627347)
- Atropine promotes the reaction [Acrolein results in decreased regulation of heart rate], in Heart (PMID 29627347)
- [Particulate Matter co-treated with Acrolein] affects regulation of heart rate, in Heart (PMID 30351402)
- TRPA1 gene mutant form inhibits the reaction [Acrolein results in decreased regulation of heart rate], in Heart (PMID 29627347)
- TRPA1 gene mutant form inhibits the reaction [[Particulate Matter co-treated with Acrolein] affects regulation of heart rate], in Heart (PMID 30351402)
- 1H-(1,2,4)oxadiazolo(4,3-a)quinoxalin-1-one inhibits the reaction [Acrolein results in increased relaxation of vascular associated smooth muscle], in Mesenteric Artery, Superior (PMID 34271065)
- A 967079 inhibits the reaction [Acrolein results in increased relaxation of vascular associated smooth muscle], in Mesenteric Artery, Superior (PMID 34271065)
- Acrolein results in increased relaxation of vascular associated smooth muscle, in Aorta (PMID 34271065)
- Acrolein results in increased relaxation of vascular associated smooth muscle, in Mesenteric Artery, Superior (PMID 34271065)
- NG-Nitroarginine Methyl Ester inhibits the reaction [Acrolein results in increased relaxation of vascular associated smooth muscle], in Mesenteric Artery, Superior (PMID 34271065)
- TRPA1 gene mutant form inhibits the reaction [A 967079 inhibits the reaction [Acrolein results in increased relaxation of vascular associated smooth muscle]], in Mesenteric Artery, Superior (PMID 34271065)
- TRPA1 gene mutant form inhibits the reaction [Acrolein results in increased relaxation of vascular associated smooth muscle], in Mesenteric Artery, Superior (PMID 34271065)
- [Atenolol results in decreased response to toxic substance] which results in decreased susceptibility to Acrolein, in Heart (PMID 29627347)
- [Atropine results in increased response to toxic substance] which results in increased susceptibility to Acrolein, in Heart (PMID 29627347)
